MNXR169562: reaction in the MetaNetX namespace

Reaction: (4Z,7Z,10Z,13Z,16Z)-docosapentaenoate (MNXM11427) + O2 (MNXM735438) = (17S)-hydroperoxy-(4Z,7Z,10Z,13Z,15E)-docosapentaenoate (MNXM163020)
Mass and charge balanced.

The same reaction in each source database:
- Rhea 50828: (4Z,7Z,10Z,13Z,16Z)-docosapentaenoate + O2 = (17S)-hydroperoxy-(4Z,7Z,10Z,13Z,15E)-docosapentaenoate
